Glycosyltransferase-like domain-containing protein 2 (gene GTDC2, UniProt Q8NAT1, HMDBP11759, locus 3p22.1); also called Extracellular O-linked N-acetylglucosamine transferase-like

Organism: Homo sapiens
EC: 2.4.1.312

Reactions:
Uridine diphosphate-N-acetylglucosamine + [protein]-L-serine = Uridine 5'-diphosphate + [protein]-3-O-(N-acetyl-D-glucosaminyl)-L-serine (experimental data)
Uridine diphosphate-N-acetylglucosamine + [protein]-L-threonine = Uridine 5'-diphosphate + [protein]-3-O-(N-acetyl-D-glucosaminyl)-L-threonine (experimental data)

Associated metabolites:
Uridine diphosphate-N-acetylglucosamine; Uridine 5'-diphosphate

Gene Ontology:
Cellular component: extracellular region
Molecular function: transferase activity, transferring glycosyl groups